Organism: Maridesulfovibrio salexigens (strain ATCC 14822 / DSM 2638 / NCIMB 8403 / VKM B-1763) (Desulfovibrio salexigens)

Sub-pathway: acetyl-CoA from acetate
Step 1 of 2: Acetate kinase, gene ackA (Desal_2569), UniProt C6BYL8, EC 2.7.2.1
  acetate + ATP = acetyl phosphate + ADP [RHEA:11352]
  Cofactors: Mg(2+), Mn(2+)
  Location: Cytoplasm
  Evidence for the pathway: by sequence model

Pathway: acetyl-CoA biosynthesis (metabolic intermediate biosynthesis) in Maridesulfovibrio salexigens (strain ATCC 14822 / DSM 2638 / NCIMB 8403 / VKM B-1763) (Desulfovibrio salexigens).
